A compound

Properties:
Formula: C20H32O4
Exact mass: 336.2301
Mol weight: 336.46

Reactions:
Arachidonate + Oxygen <=> this compound (R07038, EC 1.13.11.-)
this compound <=> 12-OxoETE + H2O (R13044, EC 4.2.1.152)

Pathways:
Arachidonic acid metabolism (map00590)
Metabolic pathways (map01100)
Serotonergic synapse (map04726)

Classification:
Lipids > FA  Fatty acyls > FA03 Eicosanoids > FA0306 Hydroxy/hydroperoxyeicosatetraenoic acids

Name of this compound: 12(R)-HPETE
KEGG compound C14812
Also called: (5Z,8Z,10E,14Z)-(12R)-12-Hydroperoxyeicosa-5,8,10,14-tetraenoic acid; (5Z,8Z,10E,14Z)-(12R)-12-Hydroperoxyicosa-5,8,10,14-tetraenoic acid

Cross-references:
PubChem: 17395810
ChEBI: 34145
LIPIDMAPS: LMFA03060070
NIKKAJI: J1.936.474G
